A biochemical reaction

Equation:
Tetramethylammonium + Co(I) corrinoid protein <=> Trimethylamine + Methyl-Co(III) corrinoid protein

Compounds:
- Trimethylamine (C00565, C3H9N)
- Methyl-Co(III) corrinoid protein (C06020, C20H3CoN4R21)
- Co(I) corrinoid protein (C06021, C19CoN4R21)
- Tetramethylammonium (C20292, C4H12N)

Substrate-product pairs:
- Methyl-Co(III) corrinoid protein / Co(I) corrinoid protein (RC01144)
- Trimethylamine / Tetramethylammonium (RC02987)

This reaction is tetramethylammonium:[Co(I) corrinoid protein] Co-methyltransferase.
KEGG reaction R10017

Enzymes:
- tetramethylammonium---corrinoid protein Co-methyltransferase (EC 2.1.1.252)

Comment:
- subsequently R10000
- specific for tetramethylammonium corrinoid protein

Cross-references:
- RHEA: 59859
